Pathway figure: COVID-19 Severity in Obesity: Leptin and Inflammatory Cytokine Interplay in the Link Between High Morbidity and Mortality
Paper: COVID-19 Severity in Obesity: Leptin and Inflammatory Cytokine Interplay in the Link Between High Morbidity and Mortality. Radheshyam Maurya, et al. Front Immunol. 2021;12:649359. PMC8250137, F3
Candidate Homo sapiens genes, from OCR of the figure and alias matching: LEPR, IRS1, AK1, JAK2, STAT3
Candidate Mus musculus genes, from OCR of the figure and alias matching: Lepr, gp, Irs1, Ak1, Jak2, Stat3, Fos

Caption: Signal transduction cascades of leptin and IL-6 interplay in inflammation. Leptin binding to the long-form leptin receptor (LRb or gp130R) results in the activation of the Janus kinase 2 (JAK2) signaling pathway by autophosphorylation, which subsequently phosphorylates tyrosine 985 and 1138 residues of the intracellular receptor tail. The phosphorylated Tyr 1138 activates the transcription factor STAT3. The activated JAK/STAT3 activates IRS1 and PI3K downstream signaling pathway, which recruits NF-kB complex (P50, P65/c-Rel, IkB), resulting in the transcription of IL-6 expressing genes in the nucleus. JAK/STAT3 directly activates PI3k inhibits apoptosis by the activation of anti-apoptotic factors (BCL-2, BCL-XL). Pleiotropic leptin and IL-6 follow similar signaling through gp130R and gp130Rβ, respectively. Leptin-induced IL-6 binding to the gp130Rβ results in the activation of JAK/STAT followed by the activation of PKA- and MAPK-mediated Elk phosphorylation. The phosphorylated Elk induces the transcription factors for TNF-α and IL-1. IL-6–mediated TNF-α and IL-1 induce the production of leptin from adipocytes.
